Reaction: 63 cis-hexadec-7-enoyl-coa (MNXM1101257) + 48 hexadecanoyl-CoA (MNXM1106160) + 89 (9Z)-octadecenoyl-CoA (MNXM1364155) = 200 generic acyl-coa for wax esters (MNXM11662)
Not balanced or not checked.

The same reaction in each source database:
- ModelSEED: 0.24 Palmitoyl-CoA + 0.315 cis-hexadec-7-enoyl-coa + 0.445 cis-octadec-9-enoyl-coa = generic acyl-coa for wax esters

Names: generic acyl-coa of wax assembly; ACYL-COA_WAX-ASSEMBLY-RXN

Source identifiers: ModelSEED rxn12349
MetaNetX MNXR144787
